MNXR171927: reaction in the MetaNetX namespace

Reaction: acetyl-CoA (MNXM1104266) + 3 malonyl-CoA (MNXM1106093) + 3 H(+) (MNXM1) = 3 CO2 (MNXM13) + 2-acetylphloroglucinol (MNXM34163) + 4 CoA (MNXM727276)
Mass and charge balanced.
Compounds:
- acetyl-CoA (MNXM1104266; chebi:57288), C23H34N7O17P3S, charge -4, SMILES CC(=O)SCCNC(=O)CCNC(=O)[C@H](O)C(C)(C)COP(=O)([O-])OP(=O)([O-])OC[C@H]1O[C@@H](N2C=NC3=C2N=CN=C3N)[C@H](O)[C@@H]1OP(=O)([O-])[O-]
- malonyl-CoA (MNXM1106093; chebi:57384), C24H33N7O19P3S, charge -5, SMILES CC(C)(COP(=O)([O-])OP(=O)([O-])OC[C@H]1O[C@@H](N2C=NC3=C2N=CN=C3N)[C@H](O)[C@@H]1OP(=O)([O-])[O-])[C@@H](O)C(=O)NCCC(=O)NCCSC(=O)CC(=O)[O-]
- H(+) (MNXM1; mnx:PROTON), H, charge 1, SMILES [H+]
- CO2 (MNXM13; chebi:16526), CO2, charge 0, SMILES O=C=O
- 2-acetylphloroglucinol (MNXM34163; chebi:64344), C8H8O4, charge 0, SMILES CC(=O)C1=C(O)C=C(O)C=C1O
- CoA (MNXM727276; chebi:57287), C21H32N7O16P3S, charge -4, SMILES CC(C)(COP(=O)([O-])OP(=O)([O-])OC[C@H]1O[C@@H](N2C=NC3=C2N=CN=C3N)[C@H](O)[C@@H]1OP(=O)([O-])[O-])[C@@H](O)C(=O)NCCC(=O)NCCS

The same reaction in each source database:
- Rhea 63076: 3 malonyl-CoA + acetyl-CoA + 3 H(+) = 2-acetylphloroglucinol + 3 CO2 + 4 CoA
